Pentose phosphate pathway in Rhodotorula toruloides
Subsystem of rhto, a genome-scale metabolic model of Rhodotorula toruloides. It holds 21 reactions and 18 genes.

- D-fructose 1-phosphate <=> D-glyceraldehyde + dihydroxyacetone phosphate in the cytoplasm. D-fructose 1-phosphate D-glyceraldehyde-3-phosphate-lyase (EC 4.1.2.13), encoded by RHTO_03043. Included by getModelFromHomology
- D-fructose 1,6-bisphosphate <=> dihydroxyacetone phosphate + glyceraldehyde 3-phosphate in the cytoplasm. fructose-bisphosphate aldolase (EC 4.1.2.13), encoded by RHTO_03043. Included by getModelFromHomology
- sedoheptulose 1,7-bisphosphate <=> D-erythrose 4-phosphate + dihydroxyacetone phosphate in the cytoplasm. sedoheptulose 1,7-bisphosphate D-glyceraldehyde-3-phosphate-lyase (EC 4.1.2.13), encoded by RHTO_03043. Included by getModelFromHomology
- glyceraldehyde 3-phosphate + sedoheptulose 7-phosphate <=> D-erythrose 4-phosphate + D-fructose 6-phosphate in the cytoplasm. transaldolase (EC 2.2.1.2), encoded by RHTO_06955. Included by getModelFromHomology
- D-erythrose 4-phosphate + D-xylulose 5-phosphate <=> D-fructose 6-phosphate + glyceraldehyde 3-phosphate in the cytoplasm. transketolase 2 (EC 2.2.1.1), encoded by RHTO_03248 or RHTO_03251. Included by getModelFromHomology
- D-glucose 6-phosphate <=> D-fructose 6-phosphate in the cytoplasm. glucose-6-phosphate isomerase (EC 5.3.1.9), encoded by RHTO_04058. Included by getModelFromHomology
- ATP + D-fructose 6-phosphate => ADP + D-fructose 1,6-bisphosphate + H+ in the cytoplasm. phosphofructokinase (EC 2.7.1.11), encoded by RHTO_00494. Included by getModelFromHomology
- D-fructose 1,6-bisphosphate + H2O => D-fructose 6-phosphate + phosphate in the cytoplasm. fructose-bisphosphatase (EC 3.1.3.11), encoded by RHTO_03046. Included by getModelFromHomology
- D-xylulose 5-phosphate + ribose-5-phosphate <=> glyceraldehyde 3-phosphate + sedoheptulose 7-phosphate in the cytoplasm. transketolase 1 (EC 2.2.1.1), encoded by RHTO_03248 or RHTO_03251. Included by getModelFromHomology
- D-xylulose 5-phosphate + phosphate <=> acetyl-phosphate + glyceraldehyde 3-phosphate + H2O in the cytoplasm. phosphoketolase (EC 4.1.2.9), encoded by RHTO_04463.
- ATP + sedoheptulose 7-phosphate => ADP + H+ + sedoheptulose 1,7-bisphosphate in the cytoplasm. phosphofructokinase (s7p) (EC 2.7.1.11), encoded by RHTO_00494. Included by getModelFromHomology
- 2-deoxy-D-ribose + ATP => 2-deoxy-D-ribose 5-phosphate + ADP + H+ in the cytoplasm. deoxyribokinase (EC 2.7.1.15), encoded by RHTO_07507. Included by getModelFromHomology
- D-glucose 6-phosphate + NADP(+) => 6-O-phosphono-D-glucono-1,5-lactone + H+ + NADPH in the cytoplasm. glucose 6-phosphate dehydrogenase (EC 1.1.1.49), encoded by RHTO_07853. Included by getModelFromHomology
- 6-O-phosphono-D-glucono-1,5-lactone + H2O => 6-phospho-D-gluconate + H+ in the cytoplasm. 6-phosphogluconolactonase (EC 3.1.1.31), encoded by RHTO_07939. Included by getModelFromHomology
- 6-phospho-D-gluconate + NADP(+) => CO2 + D-ribulose 5-phosphate + NADPH in the cytoplasm. phosphogluconate dehydrogenase (EC 1.1.1.44), encoded by RHTO_02788. Included by getModelFromHomology
- D-ribulose 5-phosphate <=> ribose-5-phosphate in the cytoplasm. ribose-5-phosphate isomerase (EC 5.3.1.6), encoded by RHTO_06311. Included by getModelFromHomology
- alpha-D-ribose 1-phosphate(2-) <=> ribose-5-phosphate in the cytoplasm. phosphopentomutase (EC 5.4.2.2, 5.4.2.7), encoded by RHTO_01766 or RHTO_07820. Included by getModelFromHomology
- ATP + ribose-5-phosphate => AMP + H+ + PRPP in the cytoplasm. phosphoribosylpyrophosphate synthetase (EC 2.7.6.1), encoded by RHTO_02591 or RHTO_04328. Included by getModelFromHomology
- D-ribulose 5-phosphate <=> D-xylulose 5-phosphate in the cytoplasm. ribulose 5-phosphate 3-epimerase (EC 5.1.3.1), encoded by RHTO_05984. Included by getModelFromHomology
- D-glucose 6-phosphate <=> D-glucose 1-phosphate in the cytoplasm. phosphoglucomutase (EC 5.4.2.2), encoded by RHTO_07820. Included by getModelFromHomology
- ATP + D-ribose => ADP + H+ + ribose-5-phosphate in the cytoplasm. ribokinase (EC 2.7.1.15), encoded by RHTO_07507. Included by getModelFromHomology

Genes: RHTO_07939, RHTO_03043, RHTO_07507, RHTO_03046, RHTO_07853, RHTO_04058, RHTO_00494, RHTO_07820, RHTO_02788, RHTO_01766, RHTO_02591, RHTO_04328, RHTO_06311, RHTO_05984, RHTO_06955, RHTO_03248, RHTO_03251, RHTO_04463